Inpp5d (MGI:MGI:107357)
Organism: Mus musculus
Type: Gene Ontology causal activity model

Annotated activities:
- Inpp5d has PTB domain binding [PMID 8654924]
- Inpp5d has SH3 domain binding [PMID 8643691]
- Inpp5d has inositol-polyphosphate 5-phosphatase activity [PMID 8643691]
- Inpp5d acts causally upstream of or within determination of adult lifespan [PMID 9620849]
- Inpp5d acts causally upstream of or within positive regulation of apoptotic process [PMID 12161749]
- Inpp5d acts causally upstream of or within intracellular signal transduction [PMID 10704460]
- Inpp5d acts causally upstream of or within negative regulation of osteoclast differentiation [PMID 12161749]
- Inpp5d acts causally upstream of or within negative regulation of bone resorption [PMID 12161749]
- Inpp5d acts causally upstream of or within negative regulation of neutrophil differentiation [PMID 9620849]
- Inpp5d acts causally upstream of or within negative regulation of B cell proliferation [PMID 10704460]
- Inpp5d acts causally upstream of or within negative regulation of signal transduction [PMID 12161749]
- Inpp5d acts causally upstream of or within negative regulation of interleukin-6 production [PMID 12161749]
- Inpp5d acts causally upstream of or within negative regulation of B cell activation [PMID 10704460]
- Inpp5d acts causally upstream of or within immunoglobulin mediated immune response [PMID 10704460]
- Inpp5d acts causally upstream of or within positive regulation of erythrocyte differentiation [PMID 9620849]
- Inpp5d acts causally upstream of or within negative regulation of monocyte differentiation [PMID 9620849]
- Inpp5d acts causally upstream of or within positive regulation of B cell differentiation [PMID 9620849]
- Inpp5d acts causally upstream of or within positive regulation of lymphocyte differentiation [PMID 9620849]
- Inpp5d acts causally upstream of or within negative regulation of immune response [PMID 10704460]
- Inpp5d acts causally upstream of or within negative regulation of cell population proliferation [PMID 8890215]
- Inpp5d acts causally upstream of or within negative regulation of granulocyte differentiation [PMID 9620849]
- Inpp5d has phosphatidylinositol trisphosphate phosphatase activity [PMID 8890215]
- Inpp5d has protein binding; input Fcgr2b [PMID 12893283]
- Inpp5d has protein binding; input Cd300a [PMID 12893283]